Ctnna3: innate immunity interactions
Curated in InnateDB. Organism: Mus musculus.

Ctnna3 physically associates with Ctnnb1 (physical association; Ctnna3 DNA). anti bait coimmunoprecipitation, testis, PMID 11590244
Ctnna3 physically associates with Pkp2 (physical association; Ctnna3 DNA). coimmunoprecipitation, heart, PMID 17535849
Gata4 physically associates with Ctnna3 promoter (physical association; Ctnna3 DNA). chromatin immunoprecipitation assay, cardiac muscle cell, cardic muscle, PMID 15302915
Gata6 physically associates with Ctnna3 promoter (physical association; Ctnna3 DNA). chromatin immunoprecipitation assay, cardiac muscle cell, cardic muscle, PMID 15302915